References for The Very Long Chain Fatty Acid Elongase (VLCFA-E) Family (TC 8.A.221)
============================================================

Ferrero, E., E. Di Gregorio, M. Ferrero, E. Ortolan, Y.A. Moon, A. Di Campli, L. Pavinato, C. Mancini, D. Tripathy, M. Manes, E. Hoxha, C. Costanzi, E. Pozzi, M. Rossi Sebastiano, N. Mitro, F. Tempia, D. Caruso, B. Borroni, M. Basso, M. Sallese, and A. Brusco. (2023). Spinocerebellar ataxia 38: structure-function analysis shows ELOVL5 G230V is proteotoxic, conformationally altered and a mutational hotspot. Hum Genet. [Epub: Ahead of Print]
Leonard, A.E., E.G. Bobik, J. Dorado, P.E. Kroeger, L.T. Chuang, J.M. Thurmond, J.M. Parker-Barnes, T. Das, Y.S. Huang, and P. Mukerji. (2000). Cloning of a human cDNA encoding a novel enzyme involved in the elongation of long-chain polyunsaturated fatty acids. Biochem. J. 350Pt3: 765-770.
Mueller, N., T. Sassa, S. Morales-Gonzalez, J. Schneider, D.J. Salchow, D. Seelow, E. Knierim, W. Stenzel, A. Kihara, and M. Schuelke. (2019). De novo mutation in causes ichthyosis, , hypomyelination, spastic paraplegia, high frequency deafness and optic atrophy. J Med Genet 56: 164-175.
Ohno, Y., S. Suto, M. Yamanaka, Y. Mizutani, S. Mitsutake, Y. Igarashi, T. Sassa, and A. Kihara. (2010). ELOVL1 production of C24 acyl-CoAs is linked to C24 sphingolipid synthesis. Proc. Natl. Acad. Sci. USA 107: 18439-18444.